MNXR103482: RE0920

Reaction: UDP (MNXM1102128) + 3,5,3',5'-tetraiodo-L-thyronine-beta-D-glucuronoside (MNXM166090) + H(+) (MNXM1) = UDP-alpha-D-glucuronate (MNXM1104890) + L-thyroxine (MNXM726865)
Mass and charge balanced.
Compounds:
- UDP (MNXM1102128; chebi:58223), C9H11N2O12P2, charge -3, SMILES O=C1C=CN([C@@H]2O[C@H](COP(=O)([O-])OP(=O)([O-])[O-])[C@@H](O)[C@H]2O)C(=O)N1
- 3,5,3',5'-tetraiodo-L-thyronine-beta-D-glucuronoside (MNXM166090; biggM:CE2877), C21H18I4NO10, charge -1, SMILES N[C@H](CC1=CC(I)=C(OC2=CC(I)=C(OC3O[C@H](C(=O)O)[C@H](O)[C@H](O)[C@@H]3O)C(I)=C2)C(I)=C1)C(=O)[O-]
- H(+) (MNXM1; mnx:PROTON), H, charge 1, SMILES [H+]
- UDP-alpha-D-glucuronate (MNXM1104890; chebi:58052), C15H19N2O18P2, charge -3, SMILES O=C1C=CN([C@@H]2O[C@H](COP(=O)([O-])OP(=O)([O-])O[C@H]3O[C@H](C(=O)[O-])[C@@H](O)[C@H](O)[C@H]3O)[C@@H](O)[C@H]2O)C(=O)N1
- L-thyroxine (MNXM726865; chebi:58448), C15H11I4NO4, charge 0, SMILES [NH3+][C@@H](CC1=CC(I)=C(OC2=CC(I)=C(O)C(I)=C2)C(I)=C1)C(=O)[O-]

The same reaction in each source database:
- BiGG RE0920R (RE0920): H+ + UDP C9H11N2O12P2 + 3,5,3',5'-tetraiodo-L-thyronine-beta-D-glucuronoside = UDP-D-glucuronate + L-Thyroxine
- VMH RE0920C: UDP-D-glucuronate + L-thyroxine => h + UDP + 3,5,3,5-tetraiodo-L-thyronine-beta-D-glucuronoside
- VMH RE0920R: UDP-D-glucuronate + L-thyroxine => h + UDP + 3,5,3,5-tetraiodo-L-thyronine-beta-D-glucuronoside
